Text mining of the figure suggests these Homo sapiens genes: RAB13, ACAP2, TBC1D24

Caption: Putative pathway for antagonistic Rab35/Arf6 regulation in presynaptic terminals. Rab35 activation by high neuronal firing rates leads to Hrs binding, ESCRT pathway recruitment, and subsequent SV protein degradation as shown in . Rab35 activation may also induce binding with its effector MICAL-L1, leading to the recruitment of additional Rab GTPases (Rabs 8 and 13) to catalyze downstream SV protein degradation and/or trafficking events. Finally, Rab35 activation may simultaneously inactivate Arf6 via ACAP2, a Rab35 effector and Arf6 GAP. On the other hand, Arf6 activation in response to low or moderate neuronal activity is hypothesized to promote SV protein recycling back to the readily-releasable pool, while inactivating Rab35 activity via EPI64B, an Arf6 effector and Rab35 GAP. TBC1D24/Sky may serve as a GAP for both Rab35 and Arf6. Additional work is needed to verify these pathways and determine the cellular signals responsible for Arf6 and Rab35 activation/inactivation at presynaptic terminals.
Paper: Coordination of synaptic vesicle trafficking and turnover by the Rab35 signaling network. Patricia Sheehan, et al. Small GTPases. 2019 Jan;10(1):54-63. PMC6343537, F2
Pathway figure: Putative pathway for antagonistic Rab35/Arf6 regulation in presynaptic terminals
